PIK3C2A (phosphatidylinositol-4-phosphate 3-kinase catalytic subunit type 2 alpha)
Homo sapiens, PhosphoSitePlus kinase-substrate dataset

Notation: residue and position, then seven residues on each side, with modifiable residues in lower case

Substrates (2):
- PRKCI (protein kinase C iota): T564 tNEPVQLtPDDDDIV in Pkinase_C (in vivo)
- SGK1 (serum/glucocorticoid regulated kinase 1): T256 EHNSTTStFCGTPEY in Pkinase (in vivo)
